Enzyme: phosphatidylglycerophosphatase
EC 3.1.3.27
Class: Hydrolases > Acting on ester bonds > Phosphoric-monoester hydrolases
Systematic name: phosphatidylglycerophosphate phosphohydrolase
Also called: phosphatidylglycerol phosphate phosphatase; phosphatidylglycerol phosphatase; PGP phosphatase

## Reaction
  phosphatidylglycerophosphate + H2O = phosphatidylglycerol + phosphate

## Reactions in KEGG
  Phosphatidylglycerophosphate + H2O <=> Phosphatidylglycerol + Orthophosphate (R02029)

## Substrates
  phosphatidylglycerophosphate; H2O

## Products
  phosphatidylglycerol; phosphate

## Pathways
  Glycerophospholipid metabolism (map00564)
  Metabolic pathways (map01100)

## Orthologs
  phosphatidylglycerophosphatase (GEP4, pgpP, K01094): budding yeast GEP4; Arabidopsis AT3G58830
  phosphatidylglycerophosphatase B (pgpB, K01096): E. coli pgpB
  phosphatidylglycerophosphatase A (pgpA, K01095): E. coli pgpA
  phosphatidylglycerophosphatase C (pgpC, K18697): E. coli pgpC

## History
  EC 3.1.3.27 created 1972

## References
  Chang YY and Kennedy EP. Phosphatidyl glycerophosphate phosphatase. J Lipid Res 8:456-62 (1967) PMID:4292860
